Model of the DNA-damage checkpoint pathway
Association of Chk1 with 14-3-3 proteins is stimulated by DNA damage. Lin Chen, et al. Genes Dev. 1999 Mar 15;13(6):675-685. PMC316547, F8

Model of the DNA-damage checkpoint pathway. In response to DNA damage, Chk1 becomes phosphorylated in a manner that is dependent on the activity of Rad3 and other checkpoint Rad proteins. The association of Chk1 with 14-3-3 proteins is stimulated by phosphorylation of Chk1. Phosphorylated Chk1 communicates with target proteins to propagate the signal for arrest. Wee1 and Cdc25 have been suggested as potential in vivo targets of Chk1; however, it is likely that other targets exist as well (see text for discussion).

Possible Homo sapiens genes, matched automatically to the figure's text: WEE1, CHEK1, YWHAQ, CDC25A, CDC25C, CDC25B
